Hdac9 (histone deacetylase 9)
Mus musculus, PhosphoSitePlus regulatory sites

Protein type: DEACETYLASE; Deacetylase; EC 3.5.1.98; Transcription, coactivator/corepressor
UniProt: Q99N13

Modified sites with a known effect (1):
- S240 phosphorylation: KVAERRSsPLLRRKD | function: intracellular localization | note: decreased nuclear localization | PMID 15546868
